Candidate Homo sapiens genes, from OCR of the figure and alias matching: IRS1, NPY, AGRP, POMC, UCP1, UCP2, DIO2, NUCB2, IGF1

Caption: Application of MAPK, PI3K, and JAK/STAT signaling pathways in the pathogenesis of obesity. Photo Note: Mitogen-activated protein kinase (MAPK) is a key mediator of signal transduction in mammalian cells. The MAPK signaling pathway consists of a three-layer kinase cascade consisting of MAPK kinase kinases (MAPKKK), MAPK kinases (MAPKKs), and MAPK. ERK, JNK, p38 MAPK, ERK5, and other MAPKs play a complex role in appetite regulation, lipogenesis, and glucose homeostasis [25]. JNK and p38 have similar functions and are related to inflammation, apoptosis, and growth. ERK mainly involves tube cell growth and differentiation, and its upstream signal is the well-known Ras/Raf protein, ERK5, and ERK1/2 pathways, which are similar. MAPK signaling pathway plays different roles in adipose tissue browning and thermogenesis. Note: ↑ indicates an increase in content, and ↓ indicates a decrease in content. “?” Indicates that the research is uncertain
Paper: Focus on Glucagon-like Peptide-1 Target: Drugs Approved or Designed to Treat Obesity. Jiahua Zhang, et al. Int J Mol Sci. 2025 Feb;26(4). PMC11855704, F2
Pathway figure: Application of MAPK, PI3K, and JAK/STAT signaling pathways in the pathogenesis of obesity
